TGFBR2: pathway-derived functional interactions
Reactome functional interaction network. Organism: Homo sapiens.

TGFBR2 acts on [activation, catalysis, inhibition, same complex, same reaction, shared input] TGFBR1.
TGFBR2 acts on [activation, same complex, shared input] PPP1CA.
TGFBR2 acts on [activation, same complex] SMAD4.
TGFBR2 acts on [activation] ATF2, AXIN1, CTNNB1, EIF2A, GATA-4, MAP3K7, NKX2-5, NR2C2AP, RPS6KB1, SHC1, SMAD6, SPTBN1, TAB1, TAB2, XIAP.
TGFBR2 acts on [catalysis, inhibition, same complex, same reaction, shared input] TGFB1.
TGFBR2 acts on [catalysis, same complex, shared input] RPS27A, UBA52, UBB, UBC.
TGFBR2 acts on [catalysis, shared input] NEDD8, UBE2M.
TGFBR2 acts on and is inhibited (-) by [activation, inhibition, shared input] FKBP1A.
TGFBR2 acts on and is inhibited (-) by [catalysis, inhibition, same complex, same reaction, shared input] TGFB2, TGFBR3.
TGFBR2 inhibits (-) [inhibition, same complex, same reaction, shared input] PML.
TGFBR2 inhibits (-) [inhibition, same complex, shared input] CAV1.
TGFBR2 inhibits (-) and is acted on by [activation, inhibition, same complex, same reaction, shared input] ZFYVE9.
TGFBR2 is acted on by [activation, inhibition, same complex, shared input] SMAD7.
TGFBR2 is acted on by [activation] CCN2, PDPK1.
TGFBR2 is acted on by [expression control] EGR1, EP300, ETS1, ETS2, ETV4, FLI1, FOS, FOSL2, FOXA1, FOXA2, JUND, KCNH2, SP3, SPI1, TCF7L2.
TGFBR2 is functionally linked, without direction, to [activation, inhibition, same complex, same reaction, shared input] SMAD2, SMAD3.
TGFBR2 is functionally linked, without direction, to [activation, inhibition, same complex, shared input] STRAP.
TGFBR2 is functionally linked, without direction, to [activation, inhibition] SMAD1, SMAD5, SMAD9.
TGFBR2 is functionally linked, without direction, to [predicted, same complex, shared input] BMP2, BMP4.
TGFBR2 is functionally linked, without direction, to [same complex, same reaction, shared input] ACVRL1, ENG.
TGFBR2 is functionally linked, without direction, to [same complex, same reaction] BMP7.
TGFBR2 is functionally linked, without direction, to [same complex, shared input] ARHGEF18, ARRB1, ARRB2, BMP10, BMP5, CBL, CGN, CSNK2B, DYNLRB1, F11R, GPC1, ITGAV, ITGB3, NEDD4L, OCLN, PARD3, PARD6A, PPP1CB, PPP1CC, PPP1R15A, PPP2R2A, PRKCZ, RHOA, SMURF1, SMURF2, TGFB3, UCHL5, USP15, WWP1, YAP1.
TGFBR2 is functionally linked, without direction, to [same complex] DAB2, DAXX, ZFYVE16.
TGFBR2 is functionally linked, without direction, to [same reaction] CAMK2A, PPP2CA, PPP2CB.
TGFBR2 is functionally linked, without direction, to [shared input] TGFBRAP1.
TGFBR2 is inhibited by (-) [inhibition, same complex, shared input] BAMBI.